EC 1.14.11.B16: carotenoid 4,4'-beta-ionone ring oxygenase (BRENDA)
Synonyms: 4,(4')-beta-ionone ring oxygenase, 4,4' beta-oxygenase, 4,4' carotenoid oxygenase, 4,4'beta-oxygenase, beta-C-4-oxygenase, beta-carotene ketolase, bkt, carotene ketolase, CrtW

Protein:
- Agrobacterium aurantiacum, Alcaligenes sp., Haematococcus lacustris, Haematococcus lacustris 34/7, Anabaena sp., Anabaena sp. PCC 7120, Bradyrhizobium sp., Bradyrhizobium sp. ORS278, Sphingomonas lacus, Brevundimonas vesicularis, Brevundimonas vesicularis DC263, Bacillus subtilis, Brevundimonas sp. NBRC 101024, Nostoc punctiforme, Nostoc sp. PCC 7120 = FACHB-418, Paracoccus sp. N81106, Sphingomonas sp. DC18, Dunaliella salina, Dunaliella salina V-101, Chlamydomonas reinhardtii [Fraser 1997, Lotan 1995, Mochimaru 2005, Breitenbach 1996, Hannibal 2000, Kim 2014, Wang 2017, Lu 2017, Anila 2016, Mortimer 2017, Bai 2017]
- A3QQZ2; Sphingomonas melonis [Zhu 2009]
- crtW (P54972); Agrobacterium aurantiacum, Agrobacterium aurantiacum N81106, Paracoccus sp. [Fraser 1998, Ye 2006, Zhu 2009, Misawa 1995]
- crtW (Q0H2C9); Brevundimonas vesicularis, Brevundimonas vesicularis DC263 [Zhu 2009, Tao 2006]
- crtW (Q24K64); Paracoccus haeundaensis [Zhu 2009]
- PRL19_09800 (Q9RLH7); Paracoccus marcusii [Zhu 2009]
- Q4W8B8; Brevundimonas sp., Brevundimonas sp. SD212, Brevundimonas sp. NBRC 101024 [Choi 2007, Zhu 2009, Pierce 2015]

Reaction and mechanism:
- beta-carotene + 2-oxoglutarate + O2 + H2O = canthaxanthin + succinate + CO2 + 4 H+ (echinenone is an intermediary product); Alcaligenes sp. [Fraser 1997]

Natural substrates and products:
- beta-carotene + 2-oxoglutarate + O2 + H2O -> canthaxanthin + succinate + CO2 + 4 H+; Sphingomonas lacus, Brevundimonas vesicularis, Brevundimonas vesicularis DC263, Bacillus subtilis, Nostoc punctiforme, Nostoc sp. PCC 7120 = FACHB-418, Sphingomonas sp. DC18, Brevundimonas sp. NBRC 101024, Paracoccus sp. N81106, Dunaliella salina, Dunaliella salina V-101, Chlamydomonas reinhardtii [Kim 2014, Wang 2017, Lu 2017, Anila 2016, Mortimer 2017, Pierce 2015, Bai 2017]
- zeaxanthin + 2-oxoglutarate + O2 + H2O -> astaxanthin + succinate + CO2 + 4 H+; Bacillus subtilis, Nostoc punctiforme, Nostoc sp. PCC 7120 = FACHB-418, Sphingomonas sp. DC18, Brevundimonas sp. NBRC 101024, Paracoccus sp. N81106 [Lu 2017]

Substrates and products:
- zeaxanthin is no substrate; Haematococcus lacustris, Haematococcus lacustris 34/7 [Lotan 1995]
- (3R,2'S)-myxol 2'-alpha-L-fucoside + acceptor + O2 -> (3R,2'S)-4-oxomyxol 2'-alpha-L-fucoside + reduced acceptor; Anabaena sp., Anabaena sp. PCC 7120 [Mochimaru 2005]
- 3-hydroxyechinenone + acceptor + O2 -> phoenicoxanthin + reduced acceptor; Agrobacterium aurantiacum, Agrobacterium aurantiacum N81106 [Fraser 1998]
- 4-oxozeaxanthin + acceptor + O2 -> astaxanthin + reduced acceptor; Agrobacterium aurantiacum, Agrobacterium aurantiacum N81106 [Fraser 1998]
- beta-carotene + 2-oxoglutarate + O2 -> canthaxanthin + ?; Alcaligenes sp., Haematococcus lacustris, Agrobacterium aurantiacum, Bradyrhizobium sp., Bradyrhizobium sp. ORS278 [Fraser 1997, Hannibal 2000]
- beta-carotene + acceptor + O2 -> canthaxanthin + reduced acceptor; Agrobacterium aurantiacum, Agrobacterium aurantiacum N81106, Brevundimonas sp., Brevundimonas sp. SD212, Haematococcus lacustris, Haematococcus lacustris 34/7 [Fraser 1998, Choi 2007, Lotan 1995]
- beta-carotene + acceptor + O2 -> echinenone + reduced acceptor; Brevundimonas sp., Brevundimonas sp. SD212 [Choi 2007]
- beta-carotene + acceptor + O2 -> echinenone + reduced acceptor (product: produced in low amounts); Haematococcus lacustris, Haematococcus lacustris 34/7 [Lotan 1995]
- echinenone + acceptor + O2 -> canthaxanthin + reduced acceptor; Agrobacterium aurantiacum, Agrobacterium aurantiacum N81106 [Fraser 1998]
- zeaxanthin + 2-oxoglutarate + O2 -> 4-oxozeaxanthin + ?; Alcaligenes sp., Haematococcus lacustris, Agrobacterium aurantiacum, Bradyrhizobium sp., Bradyrhizobium sp. ORS278 [Fraser 1997, Hannibal 2000]
- zeaxanthin + acceptor + O2 -> adonixanthin + reduced acceptor; Agrobacterium aurantiacum, Agrobacterium aurantiacum N81106, Brevundimonas sp., Brevundimonas sp. SD212 [Fraser 1998, Choi 2007]

Cofactors:
- no activation by NAD*, NADP+, NADPH, FAD, FMN; Haematococcus lacustris, Bradyrhizobium sp. [Fraser 1997, Hannibal 2000]
- no activation by NAD+, NADP+, NADPH, FAD, FMN; Alcaligenes sp., Agrobacterium aurantiacum [Fraser 1997]

Metals and ions:
- Fe2+ (activation); Alcaligenes sp., Haematococcus lacustris, Agrobacterium aurantiacum, Bradyrhizobium sp. [Fraser 1997, Hannibal 2000]

Activators (+):
- 2-oxoglutarate (activation); Alcaligenes sp., Haematococcus lacustris, Agrobacterium aurantiacum, Bradyrhizobium sp. [Fraser 1997, Hannibal 2000]
- ascorbate (activation); Alcaligenes sp., Haematococcus lacustris, Agrobacterium aurantiacum, Bradyrhizobium sp. [Fraser 1997, Hannibal 2000]
- catalase (activation); Alcaligenes sp., Haematococcus lacustris, Agrobacterium aurantiacum, Bradyrhizobium sp. [Fraser 1997, Hannibal 2000]

KM:
- 0.0013 mM for beta-carotene (30°C, 0.4 M Tris/HCl, pH 8.0, 1 mM dithiothreitol, 0.5 mM FeSO4, 5 mM ascorbic acid, 0.5 mM 2-oxoglutarate, 0.1% (mass/vol) deoxycholate); Agrobacterium aurantiacum [Fraser 1998]
- 0.002 mM for echinenone (30°C, 0.4 M Tris/HCl, pH 8.0, 1 mM dithiothreitol, 0.5 mM FeSO4, 5 mM ascorbic acid, 0.5 mM 2-oxoglutarate, 0.1% (mass/vol) deoxycholate); Agrobacterium aurantiacum [Fraser 1998]
- 0.0083 mM for 4-oxozeaxanthin (30°C, 0.4 M Tris/HCl, pH 8.0, 1 mM dithiothreitol, 0.5 mM FeSO4, 5 mM ascorbic acid, 0.5 mM 2-oxoglutarate, 0.1% (mass/vol) deoxycholate); Agrobacterium aurantiacum [Fraser 1998]
- 0.01 mM for zeaxanthin (30°C, 0.4 M Tris/HCl, pH 8.0, 1 mM dithiothreitol, 0.5 mM FeSO4, 5 mM ascorbic acid, 0.5 mM 2-oxoglutarate, 0.1% (mass/vol) deoxycholate); Agrobacterium aurantiacum [Fraser 1998]
- 0.0143 mM for 3-hydroxyechinenone (30°C, 0.4 M Tris/HCl, pH 8.0, 1 mM dithiothreitol, 0.5 mM FeSO4, 5 mM ascorbic acid, 0.5 mM 2-oxoglutarate, 0.1% (mass/vol) deoxycholate); Agrobacterium aurantiacum [Fraser 1998]

Specific activity:
- 0.000000083 µmol/min/mg (substrate beta-carotene, 30°C, 0.4 M Tris-HCl, pH 8.0, 1 mM dithiothreitol, 0.1% v/v Tween 60, 3 mM ATP, 0.5 mM FeSO4, 0.5 mM 2-oxoglutarate, 5 mM ascorbic acid); Haematococcus lacustris, Agrobacterium aurantiacum [Fraser 1997]
- 0.000000083 µmol/min/mg (substrate zeaxanthin, 30°C, 0.4 M Tris-HCl, pH 8.0, 1 mM dithiothreitol, 0.1% v/v Tween 60, 3 mM ATP, 0.5 mM FeSO4, 0.5 mM 2-oxoglutarate, 5 mM ascorbic acid); Alcaligenes sp. [Fraser 1997]
- 0.000000083 µmol/min/mg (substrate zeaxanthin. 30°C, 0.4 M Tris-HCl, pH 8.0, 1 mM dithiothreitol, 0.1% v/v Tween 60, 3 mM ATP, 0.5 mM FeSO4, 0.5 mM 2-oxoglutarate, 5 mM ascorbic acid); Bradyrhizobium sp. [Hannibal 2000]
- 0.00000015 µmol/min/mg (substrate beta-carotene, 30°C, 0.4 M Tris-HCl, pH 8.0, 1 mM dithiothreitol, 0.1% v/v Tween 60, 3 mM ATP, 0.5 mM FeSO4, 0.5 mM 2-oxoglutarate, 5 mM ascorbic acid); Alcaligenes sp., Bradyrhizobium sp. [Fraser 1997, Hannibal 2000]
- 0.00000017 µmol/min/mg (substrate zeaxanthin, 30°C, 0.4 M Tris-HCl, pH 8.0, 1 mM dithiothreitol, 0.1% v/v Tween 60, 3 mM ATP, 0.5 mM FeSO4, 0.5 mM 2-oxoglutarate, 5 mM ascorbic acid); Haematococcus lacustris [Fraser 1997]
- 0.0000002 µmol/min/mg (substrate zeaxanthin, 30°C, 0.4 M Tris-HCl, pH 8.0, 1 mM dithiothreitol, 0.1% v/v Tween 60, 3 mM ATP, 0.5 mM FeSO4, 0.5 mM 2-oxoglutarate, 5 mM ascorbic acid); Agrobacterium aurantiacum [Fraser 1997]

Cloning:
- expressed in Escherichia coli; Agrobacterium aurantiacum, Alcaligenes sp., Haematococcus lacustris, Paracoccus sp., Brevundimonas sp., Anabaena sp., Brevundimonas vesicularis, Bradyrhizobium sp., Sphingomonas lacus, Bacillus subtilis, Nostoc punctiforme, Nostoc sp. PCC 7120 = FACHB-418, Sphingomonas sp. DC18, Brevundimonas sp. NBRC 101024, Paracoccus sp. N81106 [Fraser 1998, Fraser 1997, Ye 2006, Choi 2007, Lotan 1995, Mochimaru 2005, Breitenbach 1996, Tao 2006, Misawa 1995, Hannibal 2000, Kim 2014, Lu 2017]
- expressed in Escherichia coli DH5alpha cells; Dunaliella salina [Anila 2016]
- expressed in Glycine max seeds; Brevundimonas sp. NBRC 101024 [Pierce 2015]
- expressed in Nicotiana glauca leaves; Brevundimonas sp. NBRC 101024 [Mortimer 2017]
- expressed in Oryza sativa endosperm; Chlamydomonas reinhardtii [Bai 2017]
- expressed in Saccharomyces cerevisiae strain Sc118030; Brevundimonas vesicularis [Wang 2017]

Names used:
- 4,(4')-beta-ionone ring oxygenase; Alcaligenes sp., Haematococcus lacustris, Agrobacterium aurantiacum [Fraser 1997]
- 4,4' beta-oxygenase; Brevundimonas sp. NBRC 101024 [Mortimer 2017]
- 4,4' carotenoid oxygenase; Brevundimonas sp. NBRC 101024 [Mortimer 2017]
- 4,4'beta-oxygenase; Dunaliella salina [Anila 2016]
- beta-C-4-oxygenase; Haematococcus lacustris, Anabaena sp. [Lotan 1995, Mochimaru 2005]
- beta-carotene ketolase; Brevundimonas vesicularis, Dunaliella salina, Chlamydomonas reinhardtii [Wang 2017, Anila 2016, Bai 2017]
- beta-carotene ketolase (ambiguous); Agrobacterium aurantiacum, Paracoccus sp., Brevundimonas sp., Brevundimonas vesicularis, Paracoccus marcusii, Paracoccus haeundaensis, Sphingomonas melonis, Haematococcus lacustris, Anabaena sp. [Fraser 1998, Ye 2006, Choi 2007, Zhu 2009, Lotan 1995, Mochimaru 2005, Misawa 1995]
- bkt; Dunaliella salina, Chlamydomonas reinhardtii [Anila 2016, Bai 2017]
- carotene ketolase; Sphingomonas lacus [Kim 2014]
- CrtW; Agrobacterium aurantiacum, Alcaligenes sp., Haematococcus lacustris, Paracoccus sp., Brevundimonas sp., Brevundimonas vesicularis, Paracoccus marcusii, Paracoccus haeundaensis, Sphingomonas melonis, Bradyrhizobium sp., Sphingomonas lacus, Bacillus subtilis, Nostoc punctiforme, Nostoc sp. PCC 7120 = FACHB-418, Sphingomonas sp. DC18, Brevundimonas sp. NBRC 101024, Paracoccus sp. N81106 [Fraser 1998, Fraser 1997, Ye 2006, Choi 2007, Zhu 2009, Misawa 1995, Hannibal 2000, Kim 2014, Wang 2017, Lu 2017, Mortimer 2017, Pierce 2015]

References:
[Fraser 1998] Fraser, P.D.; Shimada, H.; Misawa, N. Enzymic confirmation of reactions involved in routes to astaxanthin formation, elucidated using a direct substrate in vitro assay (1998), Eur. J. Biochem., 252, 229-236.
[Fraser 1997] Fraser, P.D.; Miura, Y.; Misawa, N. In vitro characterization of astaxanthin biosynthetic enzymes (1997), J. Biol. Chem., 272, 6128-6135.
[Ye 2006] Ye, R.W. Stead, K.J.; Yao, H.; He, H. Mutational and functional analysis of the beta-carotene ketolase involved in the production of canthaxanthin and astaxanthin (2006), Appl. Environ. Microbiol., 72, 5829-5837.
[Choi 2007] Choi, S.K.; Harada, H.; Matsuda, S.; Misawa, N. Characterization of two beta-carotene ketolases, CrtO and CrtW, by complementation analysis in Escherichia coli (2007), Appl. Environ. Microbiol., 75, 1335-1341.
[Zhu 2009] Zhu, C.; Naqvi, S.; Capell, T.; Christou, P. Metabolic engineering of ketocarotenoid biosynthesis in higher plants (2009), Arch. Biochem. Biophys., 483, 182-190.
[Lotan 1995] Lotan, T.; Hirschberg, J. Cloning and expression in Escherichia coli of the gene encoding beta-C-4-oxygenase, that converts beta-carotene to the ketocarotenoid canthaxanthin in Haematococcus pluvialis (1995), FEBS Lett., 364, 125-128.
[Mochimaru 2005] Mochimaru, M.; Masukawa, H.; Takaichi, S. The cyanobacterium Anabaena sp. PCC 7120 has two distinct beta-carotene ketolases: CrtO for echinenone and CrtW for ketomyxol synthesis (2005), FEBS Lett., 579, 6111-6114.
[Breitenbach 1996] Breitenbach, J.; Misawa, N.; Kajiwara, S.; Sandmann, G. Expression in Escherichia coli and properties of the carotene ketolase from Haematococcus pluvialis (1996), FEMS Microbiol. Lett., 140, 241-246.
[Tao 2006] Tao, L.; Rouviere, P.E.; Cheng, Q. A carotenoid synthesis gene cluster from a non-marine Brevundimonas that synthesizes hydroxylated astaxanthin (2006), Gene, 379, 101-108.
[Misawa 1995] Misawa, N.; Satomi, Y.; Kondo, K.; Yokoyama, A.; Kajiwara, S.; Saito, T.; Ohtani, T.; Miki, W. Structure and functional analysis of a marine bacterial carotenoid biosynthesis gene cluster and astaxanthin biosynthetic pathway proposed at the gene level (1995), J. Bacteriol., 177, 6575-6584.
[Hannibal 2000] Hannibal, L.; Lorquin, J.; D'Ortoli, N.A.; Garcia, N.; Chaintreuil, C.; Masson-Boivin, C.; Dreyfus, B.; Giraud, E. Isolation and characterization of canthaxanthin biosynthesis genes from the photosynthetic bacterium Bradyrhizobium sp. strain ORS278 (2000), J. Bacteriol., 182, 3850-3853.
[Kim 2014] Kim, S.H.; Kim, J.H.; Lee, B.Y.; Lee, P.C. The astaxanthin dideoxyglycoside biosynthesis pathway in Sphingomonas sp. PB304 (2014), Appl. Microbiol. Biotechnol., 98, 9993-10003 .
[Wang 2017] Wang, R.; Gu, X.; Yao, M.; Pan, C.; Liu, H.; Xiao, W.; Wang, Y.; Yuan, Y. Engineering of beta-carotene hydroxylase and ketolase for astaxanthin overproduction in Saccharomyces cerevisiae (2017), Front. Chem. Sci. Engin., 11, 89-99 .
[Lu 2017] Lu, Q.; Bu, Y.F.; Liu, J.Z. Metabolic engineering of Escherichia coli for producing astaxanthin as the predominant carotenoid (2017), Mar. Drugs, 15, E296 .
[Anila 2016] Anila, N.; Simon, D.P.; Chandrashekar, A.; Ravishankar, G.A.; Sarada, R. Metabolic engineering of Dunaliella salina for production of ketocarotenoids (2016), Photosynth. Res., 127, 321-333 .
[Mortimer 2017] Mortimer, C.L.; Misawa, N.; Perez-Fons, L.; Robertson, F.P.; Harada, H.; Bramley, P.M.; Fraser, P.D. The formation and sequestration of nonendogenous ketocarotenoids in transgenic Nicotiana glauca (2017), Plant Physiol., 173, 1617-1635 .
[Pierce 2015] Pierce, E.C.; LaFayette, P.R.; Ortega, M.A.; Joyce, B.L.; Kopsell, D.A.; Parrott, W.A. Ketocarotenoid production in soybean seeds through metabolic engineering (2015), PLoS ONE, 10, e0138196 .
[Bai 2017] Bai, C.; Berman, J.; Farre, G.; Capell, T.; Sandmann, G.; Christou, P.; Zhu, C. Reconstruction of the astaxanthin biosynthesis pathway in rice endosperm reveals a metabolic bottleneck at the level of endogenous beta-carotene hydroxylase activity (2017), Transgenic Res., 26, 13-23 .